Curated chemical-gene interactions, Comparative Toxicogenomics Database
Organism: Daphnia magna

Effects on cell and tissue processes:
- [[ammonium 2,3,3,3-tetrafluoro-2-(heptafluoropropoxy)-propanoate co-treated with perfluorooctane sulfonic acid co-treated with the compound] results in decreased glutamate biosynthetic process] which results in decreased abundance of Glutamic Acid, in Embryo, Nonmammalian (PMID 35661729)
- [[ammonium 2,3,3,3-tetrafluoro-2-(heptafluoropropoxy)-propanoate co-treated with perfluorooctane sulfonic acid co-treated with the compound] results in decreased histidine biosynthetic process] which results in decreased abundance of Histidine, in Embryo, Nonmammalian (PMID 35661729)
- [[ammonium 2,3,3,3-tetrafluoro-2-(heptafluoropropoxy)-propanoate co-treated with perfluorooctane sulfonic acid co-treated with the compound] results in decreased tryptophan biosynthetic process] which results in decreased abundance of Tryptophan, in Embryo, Nonmammalian (PMID 35661729)

Compound: perfluorooctanoic acid (MeSH C023036)
